EC 1.14.13.228: jasmomic acid 12-hydroxylase

Reaction catalysed:
- jasmonate + NADPH + O2 + H(+) = (1R,2R)-12-hydroxyjasmonate + NADP(+) + H2O
Comments:
- Although believed to occur in plants, the enzyme has so far been characterized only from the rice blast fungus, Magnaporthe oryzae.
- The fungus strategically deploys the enzyme to hydroxylate and inactivate endogenous jasmonate to evade the jasmonate-based innate immunity in rice plants.
Class: Oxidoreductases (EC 1.-.-.-) > Acting on paired donors, with incorporation or reduction of molecular oxygen. The oxygen incorporated need not be derived from O2 (EC 1.14.-.-) > With NADH or NADPH as one donor, and incorporation of one atom of oxygen (EC 1.14.13.-)
Rhea reactions: jasmonate + NADPH + O2 + H(+) = (1R,2R)-12-hydroxyjasmonate + NADP(+) + H2O (RHEA:49984)

Swiss-Prot proteins (1 in 1 organisms):
- Pyricularia oryzae (strain 70-15 / ATCC MYA-4617 / FGSC 8958) (Rice blast fungus) (Magnaporthe oryzae): ABM (P0CU79)
